Characterised fungal biosynthetic genes: (-)-sandaracopimaradiene (FunBGCs)

Organism: Apiospora sacchari Kumo-3

Genes, in cluster order
- AsPS (BFD45306.1; 699 aa, +): terpene synthase AsPS

References: PMID 38590534